Reaction: O2 + Cholesterol + Reduced acceptor <-> H2O + Acceptor + Cholest-5-ene-3beta,25-diol (SABIO-RK)
Pathways: Primary bile acid biosynthesis
KEGG Reaction: R07218